# Mfap2
Organism: Mus musculus
Protein name: Microfibrillar-associated protein 2

Receptors in cell-cell communication lists:
- Notch1 (Neurogenic locus notch homolog protein 1): listed by Baccin 2020, Cain 2020, CellTalkDB, ConnectomeDB2025, LIANA mouse consensus, Skelly 2018; inferred from the human pair; secreted ligand; curators' verdict: correct; PMID 16492672, 18417156